SKA3 (spindle and kinetochore associated complex subunit 3)
Signalling relations curated in SPIKE. Organism: Homo sapiens.

Upstream: MYC activates (+) SKA3 by transcription regulation. MYC putative target genes [Zeller 2006, PMID 17093053]